Organism: Erwinia tasmaniensis (strain DSM 17950 / CFBP 7177 / CIP 109463 / NCPPB 4357 / Et1/99)

Member: Glycogen debranching enzyme, gene glgX (ETA_32480), UniProt B2VJR7, EC 3.2.1.196
  Hydrolysis of (1->6)-alpha-D-glucosidic linkages to branches with degrees of polymerization of three or four glucose residues in limit dextrin.
  Function: Removes maltotriose and maltotetraose chains that are attached by 1,6-alpha-linkage to the limit dextrin main chain, generating a debranched limit dextrin.
  Evidence for the pathway: by sequence model

Pathway: glycogen degradation (glycan degradation) in Erwinia tasmaniensis (strain DSM 17950 / CFBP 7177 / CIP 109463 / NCPPB 4357 / Et1/99).
